Possible Homo sapiens genes, matched automatically to the figure's text: COX7A2, COX10, COX7A1, COX6B2, COX8A, COX5B, COX6A1, COX6A2, COX4I1, DUSP10, NFKB1, COX11, COX6B1, TGFB1, TGFB3, IL10, TGFB2, CXCL8, COX4I2, COX5A, IL6, MAPK14, COX8C, COX15, MAPK11, COX17, COX7B2, AP1S2, COX7B, IL17A, MAPK12, MAPK13

Caption: The effects of vitamin D of inflammation in tumorigenesis. These include the following. (1) Regulate the levels of cytokines including IL-6, IL-8, IL-17A, IL-10 and TGF-β; (2) inhibit NF-κB signaling pathway; (3) up-regulate the expression of MAP kinase phosphatase 5; (4) inhibit the prostaglandins pathway via reducing PG receptors (EPs), decreasing COX-2 expression and increasing 15-PGDH expression; (5) inhibit the immune cells via VDR including macrophages, DCs, B cells and T cells. Upward arrows indicate activation, downward arrows indicate inhibition.
Paper: The Anti-Inflammatory Effects of Vitamin D in Tumorigenesis. Wei Liu, et al. Int J Mol Sci. 2018 Sep;19(9):2736. PMC6164284, F2
Pathway figure: Effects of vitamin D of inflammation in tumorigenesis
